Target: FRMD6-AS1
Organism: Homo sapiens
Identifier: P0C7T7
Protein name: Putative uncharacterized protein FRMD6-AS1

Regulation collected from pathway and interaction resources:
- AR (Androgen receptor) regulates transcription of FRMD6-AS1 [HTRIdb; PMID 20610535]
- FOXP3 (Forkhead box protein P3) regulates transcription of FRMD6-AS1 [HTRIdb; PMID 20554955]